Ortholog: lantibiotic transport system permease protein
KEGG ortholog K20491
Symbol: nisE, spaE, cprB, epiE

Pathways
* ABC transporters (map02010)
* Two-component system (map02020)
* Quorum sensing (map02024)

Functional classification
* KEGG Orthology (KO) > Brite Hierarchies > Protein families: signaling and cellular processes > Transporters
* Transporters > ABC transporters, prokaryotic type > ABC-2 type and other transporters > Lantibiotic transporter

Cross-references
* TC: 3.A.1.124.1 3.A.1.124.2 3.A.1.124.6

References
* Siegers K and Entian KD. Genes involved in immunity to the lantibiotic nisin produced by Lactococcus lactis 6F3. Appl Environ Microbiol 61:1082-9 (1995) PMID:7793910
